Compound: Epoxypheophorbide a
KEGG compound C21192

[Properties]
- Formula: C35H36N4O6
- Exact mass: 608.2635
- Mol weight: 608.68

[Reactions]
- Pheophorbide a + 2 Reduced ferredoxin + 2 H+ + Oxygen <=> Epoxypheophorbide a + 2 Oxidized ferredoxin + H2O (R11227, EC 1.14.15.17)
- Epoxypheophorbide a + H2O <=> Red chlorophyll catabolite (R11228, EC 1.14.15.17)

[Cross-references]
- PubChem: 315431315
